HYOU1: innate immunity interactions
Curated in InnateDB. Organism: Homo sapiens.

- Complex of 11 interactors (physical association). anti tag coimmunoprecipitation, epithelial cell, embryonic kidney cell line, PMID 21903422
- EZH2 interacts with HYOU1 (physical association). anti bait coimmunoprecipitation, epithelial cell, prostate gland, PMID 24457600; affinity chromatography technology, PMID 24457600